Organism: Pseudomonas aeruginosa PAO1
Location: Unknown
General function: oxidation-reduction process
Specific function: peroxiredoxin activity

Gene Ontology:
Function: peroxiredoxin activity
Process: oxidation-reduction process

Protein: conserved hypothetical protein (PA0565)